Palmitoylation of dopamine receptor DRD2 by ZDHHC3, ZDHHC4 or ZDHHC8 promotes DRD2 localization to the plasma membrane (Human).
GO-CAM causal activity model. Organism: Homo sapiens.
Gene products: DRD2, GNAI1, ZDHHC3, ZDHHC4, ZDHHC8

Activities in causal order:
1. protein-cysteine S-palmitoyltransferase activity, enabled by ZDHHC3 [direct assay: PMID 26535572]
   input: DRD2 [PMID 26535572]
   occurs in: Golgi membrane [PMID 26535572]
   part of: protein localization to plasma membrane [PMID 26535572]
   directly positively regulates (+) step 4 (DRD2 dopamine neurotransmitter receptor activity, coupled via Gi/Go) [direct assay: PMID 26535572]

2. protein-cysteine S-palmitoyltransferase activity, enabled by ZDHHC4 [direct assay: PMID 26535572]
   input: DRD2 [PMID 26535572]
   occurs in: Golgi membrane [PMID 26535572]
   part of: protein localization to plasma membrane [PMID 26535572]
   directly positively regulates (+) step 4 (DRD2 dopamine neurotransmitter receptor activity, coupled via Gi/Go) [direct assay: PMID 26535572]

3. protein-cysteine S-palmitoyltransferase activity, enabled by ZDHHC8 [direct assay: PMID 26535572]
   input: DRD2 [PMID 26535572]
   occurs in: Golgi membrane [PMID 26535572]
   part of: protein localization to plasma membrane [PMID 26535572]
   directly positively regulates (+) step 4 (DRD2 dopamine neurotransmitter receptor activity, coupled via Gi/Go) [direct assay: PMID 26535572]

4. dopamine neurotransmitter receptor activity, coupled via Gi/Go, enabled by DRD2 [direct assay: PMID 33571431]
   input: GNAI1 [PMID 33571431]
   occurs in: plasma membrane [PMID 23493394]
   part of: adenylate cyclase-inhibiting dopamine receptor signaling pathway [PMID 33571431]